Possible Homo sapiens genes, matched automatically to the figure's text: SMAD4, CHCHD10, TFR2, HFE, TF

Caption: Overview of the SMAD/BMP pathway in hepatocytes. Iron-saturated transferrin acts like a hepcidin transcription switch. Low levels of iron-saturated transferrin destabilizes the TfR-HFE complex, preventing the phosphorylation of R-SMAD, which represses hepcidin transcription.
Paper: Regulatory Effects of Cu, Zn, and Ca on Fe Absorption: The Intricate Play between Nutrient Transporters. Nathalie Scheers. Nutrients. 2013 Mar;5(3):957-970. PMC3705329, F1
Pathway figure: SMAD/BMP pathway in hepatocytes
